KRTAP21-2 (Homo sapiens): relations recorded in Comparative Toxicogenomics Database

KRTAP21-2 is affected by cadmium dichloride [PMID 26472689]; crocidolite asbestos [PMID 24160326]; methylisothiazolinone [PMID 31629900]; thapsigargin [PMID 29453283]; tunicamycin [PMID 29453283].